miR-301, carried by extracellular vesicles derived from adipose-derived mesenchymal stem cells, regulates airway smooth muscle cells in asthma by targeting STAT3
Mesenchymal stem cells and derived extracellular vesicles in major respiratory diseases: from multifaceted molecular mechanisms to clinical perspectives. Ang Li, et al. Front Cell Dev Biol. 2026 Jun 01;14(NA). PMC13265525, F6

miR-301, carried by extracellular vesicles derived from adipose-derived mesenchymal stem cells, regulates airway smooth muscle cells in asthma by targeting STAT3. Targeted inhibition of the Notch1/Jagged1 signaling pathway may improve the migration of bone marrow mesenchymal stem cells, thereby regulating asthma-associated immune inflammation. MSCs are also capable of aiding in the renewal and mending of airway epithelial cells through the release of HGF and VEGF. MSCs mitigate airway oxidative damage by boosting the levels of antioxidant enzymes SOD and CAT, thereby lowering ROS concentrations

Possible Homo sapiens genes, matched automatically to the figure's text: STAT3, MSC, CAT, NOTCH1, HGF
